Organism: Homo sapiens

Regulation collected from pathway and interaction resources:
1. CREB1 (Cyclic AMP-responsive element-binding protein 1) induces transcription of [this gene product] [ExTRI, GEREDB, NTNU.Curated; PMID 15893581]
2. Binding partners, no direction known: RXYLT1 [HINT, IntAct; PMID 29477842, 33961781]

Intercellular roles and location: ecm, extracellular, intracellular, transmembrane

Target: FKTN
Identifier: O75072
Protein name: Ribitol-5-phosphate transferase FKTN